DHRS7B (dehydrogenase/reductase (SDR family) member 7B)
Signalling relations curated in SPIKE. Organism: Homo sapiens.

Interacts with: MED19 (Y2H) [PMID 16169070, 17145710]